Complex: AKAP1-MYCBP-PRKAR2B complex
Species: Homo sapiens
Database: CORUM
Description: AMY-1 was found to bind in vitro and in vivo to the regulatory subunit II binding region of AKAP149 and S-AKAP84, a splicing variant of AKAP149 expressed in the testis. AMY-1 was expressed postmeiotically in the testis, as S-AKAP84 was expressed. Furthermore, S-AKAP84 and regulatory subunit II, a regulatory subunit of cAMP-dependent protein kinase, made a ternary complex in cells, and AMY-1 was localized in the mitochondria of HeLa and sperm in association with AKAP149 and S-AKAP84, respectively (PMID: 11483602).
Synonyms: AMY-1-S-AKAP84-RII-beta complex
Functions: mitochondrion; gamete generation; cAMP-mediated signaling
Cell line: HeLa cells, HEK293 cells
Purification: coimmunoprecipitation
Reference: PMID 11483602

Subunits (3):
- AKAP1 (A-kinase anchoring protein 1): A-kinase anchor protein 1, mitochondrial
- MYCBP (MYC binding protein): c-Myc-binding protein
- PRKAR2B (protein kinase cAMP-dependent type II regulatory subunit beta): cAMP-dependent protein kinase type II-beta regulatory subunit
